Nedd8 (MGI:MGI:97301)
GO-CAM causal activity model. Organism: Mus musculus.

Annotated activities:
- Nedd8 acts causally upstream of or within intracellular protein localization [PMID 12215427]
- Nedd8 acts causally upstream of or within protein neddylation [PMID 9353319]
- Nedd8 acts causally upstream of or within regulation of transcription by RNA polymerase II [PMID 12215427]
- Nedd8 has protein binding; input Ahr [PMID 12215427]
Other statements:
- Nedd8 (located in nucleus) [PMID 12215427]